Changes in carbohydrate metabolism after SmBV infection of S
Snellenius manilae bracovirus suppresses the host immune system by regulating extracellular adenosine levels in Spodoptera litura. Yuan Chang, et al. Sci Rep. 2020;10:2096. PMC7005799, Figure 8

Schematic diagram of changes in carbohydrate metabolism after SmBV infection of S. litura. Top: Normal means in carbohydrate metabolism after pathogen infection in Drosophila. Pathogens cause the fat body to release large amounts of glucose to the hemocytes to promote carbohydrate metabolism. This provides energy to the immune system for pathogen defense. Bottom: Changes in carbohydrate metabolism after SmBV infection of S. litura. SmBV inhibits the adenosine synthesis pathway, causing decreased extracellular adenosine (e-Ado) concentration. This affects carbohydrate metabolism in hemocytes, ultimately leading to immunosuppression and enabling wasp eggs to successfully grow in S. litura.

Text mining of the figure suggests these Drosophila melanogaster genes: gp, Ent1, AdoR, egg
